GEP3 (SGD:S000005731)
Organism: Saccharomyces cerevisiae S288C
Type: Gene Ontology causal activity model

Annotated activities:
- GEP3 has mitochondrial ribosome binding [PMID 39180962]
- GEP3 acts in maturation of SSU-rRNA [PMID 22621929]
Other statements:
- GEP3 (located in mitochondrial inner membrane) [PMID 22621929]
- GEP3 (located in mitochondrion) [PMID 16823961]